EC 6.3.2.1: pantoate--beta-alanine ligase (AMP-forming) (part 2 of 2)

Reaction catalysed:
- (R)-pantoate + beta-alanine + ATP = (R)-pantothenate + AMP + diphosphate + H(+)
Other names: pantoate-activating enzyme; pantoic-activating enzyme; pantothenate synthetase
Class: Ligases (EC 6.-.-.-) > Forming carbon-nitrogen bonds (EC 6.3.-.-) > Acid--amino-acid ligases (peptide synthases) (EC 6.3.2.-)
Rhea reactions: (R)-pantoate + beta-alanine + ATP = (R)-pantothenate + AMP + diphosphate + H(+) (RHEA:10912)
Pathways recorded on its proteins:
- Cofactor biosynthesis; (R)-pantothenate biosynthesis; (R)-pantothenate from (R)-pantoate and beta-alanine (564)

- Listeria monocytogenes serotype 4a (strain HCC23): panC (B8DC25)
- Listeria monocytogenes serotype 4b (strain CLIP80459): panC (C1KWK1)
- Listeria monocytogenes serotype 4b (strain F2365): panC (Q71YB4)
- Listeria monocytogenes serovar 1/2a (strain ATCC BAA-679 / EGD-e): panC (Q8Y602)
- Listeria welshimeri serovar 6b (strain ATCC 35897 / DSM 20650 / CCUG 15529 / CIP 8149 / NCTC 11857 / SLCC 5334 / V8): panC (A0AK06)
- Lotus japonicus (Lotus corniculatus var. japonicus): PANC (O24035)
- Lysinibacillus sphaericus (strain C3-41): panC (B1HU20)
- Magnetococcus marinus (strain ATCC BAA-1437 / JCM 17883 / MC-1): panC (A0L3M5)
- Maricaulis maris (strain MCS10) (Caulobacter maris): panC (Q0ANX4)
- Maridesulfovibrio salexigens (strain ATCC 14822 / DSM 2638 / NCIMB 8403 / VKM B-1763) (Desulfovibrio salexigens): panC (C6C1U6)
- Marinobacter nauticus (strain ATCC 700491 / DSM 11845 / VT8) (Marinobacter aquaeolei): panC (A1TYE5)
- Marinomonas sp. (strain MWYL1): panC (A6W2I4)
- Mesorhizobium japonicum (strain LMG 29417 / CECT 9101 / MAFF 303099) (Mesorhizobium loti (strain MAFF 303099)): panC (Q98ND0)
- Methylibium petroleiphilum (strain ATCC BAA-1232 / LMG 22953 / PM1): panC (A2SEX7)
- Methylobacillus flagellatus (strain ATCC 51484 / DSM 6875 / VKM B-1610 / KT): panC (Q1H3S1)
- Methylococcus capsulatus (strain ATCC 33009 / NCIMB 11132 / Bath): panC (Q605G9)
- Moorella thermoacetica (strain ATCC 39073 / JCM 9320): panC (Q2RM60)
- Mycobacterium avium (strain 104): panC (A0QA93)
- Mycobacterium bovis (strain ATCC BAA-935 / AF2122/97): panC (P0A5R1)
- Mycobacterium bovis (strain BCG / Pasteur 1173P2): panC (A1KPT7)
- Mycobacterium leprae (strain TN): panC (O69524)
- Mycobacterium sp. (strain JLS): panC (A3Q6Y5)
- Mycobacterium sp. (strain KMS): panC (A1UMI0)
- Mycobacterium sp. (strain MCS): panC (Q1B2L8)
- Mycobacterium tuberculosis (strain ATCC 25177 / H37Ra): panC (A5U8S7)
- Mycobacterium tuberculosis (strain ATCC 25618 / H37Rv): panC (P9WIL5)
- Mycobacterium tuberculosis (strain CDC 1551 / Oshkosh): panC (P9WIL4)
- Mycobacterium ulcerans (strain Agy99): panC (A0PV50)
- Mycolicibacterium paratuberculosis (strain ATCC BAA-968 / K-10) (Mycobacterium paratuberculosis): panC (Q743Y5)
- Mycolicibacterium smegmatis (strain ATCC 700084 / mc(2)155) (Mycobacterium smegmatis): panC (A0R580)
- Mycolicibacterium vanbaalenii (strain DSM 7251 / JCM 13017 / BCRC 16820 / KCTC 9966 / NRRL B-24157 / PYR-1) (Mycobacterium vanbaalenii): panC (A1TG35)
- Myxococcus xanthus (strain DK1622): panC (Q1DAN8)
- Nautilia profundicola (strain ATCC BAA-1463 / DSM 18972 / AmH): panC (B9L5Y8)
- Neisseria gonorrhoeae (strain ATCC 700825 / FA 1090): panC (Q5F9F8)
- Neisseria meningitidis serogroup A / serotype 4A (strain DSM 15465 / Z2491): panC (P57035)
- Neisseria meningitidis serogroup B (strain ATCC BAA-335 / MC58): panC (P57036)
- Neisseria meningitidis serogroup C / serotype 2a (strain ATCC 700532 / DSM 15464 / FAM18): panC (A1KTB2)
- Nitratidesulfovibrio vulgaris (strain ATCC 29579 / DSM 644 / CCUG 34227 / NCIMB 8303 / VKM B-1760 / Hildenborough) (Desulfovibrio vulgaris): panC (Q729A4)
- Nitratidesulfovibrio vulgaris (strain DP4) (Desulfovibrio vulgaris): panC (A1VBJ2)
- Nitratidesulfovibrio vulgaris (strain DSM 19637 / Miyazaki F) (Desulfovibrio vulgaris): panC (B8DSC4)
- Nitratiruptor sp. (strain SB155-2): panC (A6Q581)
- Nitrobacter hamburgensis (strain DSM 10229 / NCIMB 13809 / X14): panC (Q1QKN4)
- Nitrobacter winogradskyi (strain ATCC 25391 / DSM 10237 / CIP 104748 / NCIMB 11846 / Nb-255): panC (Q3SRX8)
- Nitrosococcus oceani (strain ATCC 19707 / BCRC 17464 / JCM 30415 / NCIMB 11848 / C-107): panC (Q3JCP8)
- Nitrosomonas europaea (strain ATCC 19718 / CIP 103999 / KCTC 2705 / NBRC 14298): panC (Q82Y17)
- Nitrosomonas eutropha (strain DSM 101675 / C91 / Nm57): panC (Q0ADS3)
- Nitrosospira multiformis (strain ATCC 25196 / NCIMB 11849 / C 71): panC (Q2YAP0)
- Nocardia farcinica (strain IFM 10152): panC (Q5Z2U3)
- Nocardioides sp. (strain ATCC BAA-499 / JS614): panC (A1SDW7)
- Nostoc sp. (strain PCC 7120 / SAG 25.82 / UTEX 2576): panC/cmk (Q8YSZ3)
- Novosphingobium aromaticivorans (strain ATCC 700278 / DSM 12444 / CCUG 56034 / CIP 105152 / NBRC 16084 / F199): panC (Q2G319)
- Oceanobacillus iheyensis (strain DSM 14371 / CIP 107618 / JCM 11309 / KCTC 3954 / HTE831): panC (Q8CX59)
- Oleidesulfovibrio alaskensis (strain ATCC BAA-1058 / DSM 17464 / G20) (Desulfovibrio alaskensis): panC (Q311U9)
- Oryza sativa subsp. japonica (Rice): PANC (O24210)
- Paenarthrobacter aurescens (strain TC1): panC (A1R163)
- Parabacteroides distasonis (strain ATCC 8503 / DSM 20701 / CIP 104284 / JCM 5825 / NCTC 11152): panC (A6L8I6)
- Paraburkholderia phymatum (strain DSM 17167 / CIP 108236 / LMG 21445 / STM815) (Burkholderia phymatum): panC (B2JEQ7)
- Paraburkholderia phytofirmans (strain DSM 17436 / LMG 22146 / PsJN) (Burkholderia phytofirmans): panC (B2T172)
- Paraburkholderia xenovorans (strain LB400): panC (Q143J2)
- Paracidovorax citrulli (strain AAC00-1) (Acidovorax citrulli): panC (A1TTW0)
- Paracoccus denitrificans (strain Pd 1222): panC (A1B2L1)
- Paramagnetospirillum magneticum (strain ATCC 700264 / AMB-1) (Magnetospirillum magneticum): panC (Q2VZ00)
- Parasynechococcus marenigrum (strain WH8102): panC/cmk (Q7U4P0)
- Pectobacterium atrosepticum (strain SCRI 1043 / ATCC BAA-672) (Erwinia carotovora subsp. atroseptica): panC (Q6D1X5)
- Pectobacterium carotovorum subsp. carotovorum (strain PC1): panC (C6DC48)
- Pelagibacter ubique (strain HTCC1062): panC (Q4FLP6)
- Pelobacter propionicus (strain DSM 2379 / NBRC 103807 / OttBd1): panC (A1AUV7)
- Pelodictyon phaeoclathratiforme (strain DSM 5477 / BU-1): panC (B4SDX5)
- Pelotomaculum thermopropionicum (strain DSM 13744 / JCM 10971 / SI): panC (A5D5T5)
- Phocaeicola vulgatus (strain ATCC 8482 / DSM 1447 / JCM 5826 / CCUG 4940 / NBRC 14291 / NCTC 11154) (Bacteroides vulgatus): panC (A6L4C3)
- Photobacterium profundum (strain SS9): panC (Q6LMJ5)
- Photorhabdus laumondii subsp. laumondii (strain DSM 15139 / CIP 105565 / TT01) (Photorhabdus luminescens subsp. laumondii): panC (Q7N870)
- Polaromonas naphthalenivorans (strain CJ2): panC (A1VKS2)
- Polaromonas sp. (strain JS666 / ATCC BAA-500): panC (Q12F41)
- Polynucleobacter asymbioticus (strain DSM 18221 / CIP 109841 / QLW-P1DMWA-1) (Polynucleobacter necessarius subsp. asymbioticus): panC (A4SWJ8)
- Polynucleobacter necessarius subsp. necessarius (strain STIR1): panC (B1XVH8)
- Porphyromonas gingivalis (strain ATCC 33277 / DSM 20709 / CIP 103683 / JCM 12257 / NCTC 11834 / 2561): panC (B2RKW6)
- Porphyromonas gingivalis (strain ATCC BAA-308 / W83): panC (Q7MWV8)
- Prochlorococcus marinus (strain AS9601): panC/cmk (A2BTH1)
- Prochlorococcus marinus (strain MIT 9215): panC/cmk (A8G795)
- Prochlorococcus marinus (strain MIT 9301): panC/cmk (A3PF80)
- Prochlorococcus marinus (strain MIT 9303): panC/cmk (A2CBX2)
- Prochlorococcus marinus (strain MIT 9312): panC/cmk (Q318F2)
- Prochlorococcus marinus (strain MIT 9313): panC/cmk (Q7V583)
- Prochlorococcus marinus (strain NATL1A): panC/cmk (A2C536)
- Prochlorococcus marinus (strain NATL2A): panC/cmk (Q46IM3)
- Prochlorococcus marinus (strain SARG / CCMP1375 / SS120): panC/cmk (Q7V9S8)
- Prochlorococcus marinus subsp. pastoris (strain CCMP1986 / NIES-2087 / MED4): panC/cmk (Q7UZR6)
- Prosthecochloris aestuarii (strain DSM 271 / SK 413): panC (B4S5G6)
- Proteus mirabilis (strain HI4320): panC (B4EUD2)
- Pseudoalteromonas atlantica (strain T6c / ATCC BAA-1087): panC (Q15NV6)
- Pseudoalteromonas translucida (strain TAC 125): panC (Q3ILL1)
- Pseudomonas aeruginosa (strain ATCC 15692 / DSM 22644 / CIP 104116 / JCM 14847 / LMG 12228 / 1C / PRS 101 / PAO1): panC (Q9HV69)
- Pseudomonas aeruginosa (strain LESB58): panC (B7V1E2)
- Pseudomonas aeruginosa (strain UCBPP-PA14): panC (Q02FU2)
- Pseudomonas entomophila (strain DSM 28517 / CCUG 61470 / CECT 7985 / L48): panC (Q1I4P1)
- Pseudomonas fluorescens (strain ATCC BAA-477 / NRRL B-23932 / Pf-5): panC (Q4K5Y3)
- Pseudomonas fluorescens (strain Pf0-1): panC (Q3K6Q5)
- Pseudomonas fluorescens (strain SBW25): panC (Q9ZEP7)
- Pseudomonas paraeruginosa (strain DSM 24068 / PA7) (Pseudomonas aeruginosa (strain PA7)): panC (A6VCI6)
- Pseudomonas putida (strain ATCC 47054 / DSM 6125 / CFBP 8728 / NCIMB 11950 / KT2440): panC (Q88DW8)
- Pseudomonas putida (strain ATCC 700007 / DSM 6899 / JCM 31910 / BCRC 17059 / LMG 24140 / F1): panC (A5W975)
- Pseudomonas putida (strain GB-1): panC (B0KHW5)
- Pseudomonas putida (strain W619): panC (B1J2C1)
- Pseudomonas savastanoi pv. phaseolicola (strain 1448A / Race 6) (Pseudomonas syringae pv. phaseolicola (strain 1448A / Race 6)): panC (Q48N87)
- Pseudomonas syringae pv. syringae (strain B728a): panC (Q4ZY87)
- Pseudomonas syringae pv. tomato (strain ATCC BAA-871 / DC3000): panC (Q888Q6)
- Pseudothermotoga lettingae (strain ATCC BAA-301 / DSM 14385 / NBRC 107922 / TMO) (Thermotoga lettingae): panC (A8F7T6)
- Psychrobacter arcticus (strain DSM 17307 / VKM B-2377 / 273-4): panC (Q4FVG7)
- Psychrobacter cryohalolentis (strain ATCC BAA-1226 / DSM 17306 / VKM B-2378 / K5): panC (Q1QEJ3)
- Psychrobacter sp. (strain PRwf-1): panC (A5WHC9)
- Psychromonas ingrahamii (strain DSM 17664 / CCUG 51855 / 37): panC (A1SSG8)
- Ralstonia nicotianae (strain ATCC BAA-1114 / GMI1000) (Ralstonia solanacearum): panC (Q8XWT3)
- Ralstonia pickettii (strain 12J): panC (B2UA33)
- Rhizobium etli (strain ATCC 51251 / DSM 11541 / JCM 21823 / NBRC 15573 / CFN 42): panC (Q2JZU1)
- Rhizobium johnstonii (strain DSM 114642 / LMG 32736 / 3841) (Rhizobium leguminosarum bv. viciae): panC (Q1M4A1)
- Rhizobium meliloti (strain 1021) (Ensifer meliloti) (Sinorhizobium meliloti): panC (Q92NN0)
- Rhizobium rhizogenes (strain K84 / ATCC BAA-868) (Agrobacterium radiobacter): panC (B9JH26)
- Rhizorhabdus wittichii (strain DSM 6014 / CCUG 31198 / JCM 15750 / NBRC 105917 / EY 4224 / RW1) (Sphingomonas wittichii): panC (A5VA26)
- Rhodococcus jostii (strain RHA1): panC (Q0S8D5)
- Rhodopirellula baltica (strain DSM 10527 / NCIMB 13988 / SH1): panC (Q7UTQ8)
- Rhodopseudomonas palustris (strain ATCC BAA-98 / CGA009): panC (Q6N528)
- Rhodopseudomonas palustris (strain BisA53): panC (Q07L39)
- Rhodopseudomonas palustris (strain BisB18): panC (Q211R2)
- Rhodopseudomonas palustris (strain BisB5): panC (Q135F0)
- Rhodopseudomonas palustris (strain HaA2): panC (Q2IXG7)
- Rhodospirillum rubrum (strain ATCC 11170 / ATH 1.1.1 / DSM 467 / LMG 4362 / NCIMB 8255 / S1): panC (Q2RP31)
- Roseiflexus castenholzii (strain DSM 13941 / HLO8): panC (A7NG78)
- Roseiflexus sp. (strain RS-1): panC (A5URA7)
- Roseobacter denitrificans (strain ATCC 33942 / OCh 114) (Erythrobacter sp. (strain OCh 114)) (Roseobacter denitrificans): panC (Q16DW6)
- Rubrobacter xylanophilus (strain DSM 9941 / JCM 11954 / NBRC 16129 / PRD-1): panC (Q1AT82)
- Ruegeria pomeroyi (strain ATCC 700808 / DSM 15171 / DSS-3) (Silicibacter pomeroyi): panC (Q5LWR2)
- Ruegeria sp. (strain TM1040) (Silicibacter sp.): panC (Q1GLQ5)
- Ruminiclostridium cellulolyticum (strain ATCC 35319 / DSM 5812 / JCM 6584 / H10) (Clostridium cellulolyticum): panC (B8I2Z3)
- Ruthia magnifica subsp. Calyptogena magnifica: panC (A1AW71)
- Saccharomyces cerevisiae (strain ATCC 204508 / S288c) (Baker's yeast): PAN6 (P40459)
- Saccharophagus degradans (strain 2-40 / ATCC 43961 / DSM 17024): panC (Q21LV6)
- Saccharopolyspora erythraea (strain ATCC 11635 / DSM 40517 / JCM 4748 / NBRC 13426 / NCIMB 8594 / NRRL 2338): panC (A4F6T0)
- Salinibacter ruber (strain DSM 13855 / M31): panC (Q2S2P6)
- Salinispora arenicola (strain CNS-205): panC (A8M8F3)
- Salinispora tropica (strain ATCC BAA-916 / DSM 44818 / JCM 13857 / NBRC 105044 / CNB-440): panC (A4XCQ4)
- Salmonella agona (strain SL483): panC (B5F832)
- Salmonella arizonae (strain ATCC BAA-731 / CDC346-86 / RSK2980): panC (A9MPM2)
- Salmonella choleraesuis (strain SC-B67): panC (Q57T74)
- Salmonella dublin (strain CT_02021853): panC (B5FIX7)
- Salmonella enteritidis PT4 (strain P125109): panC (B5R3E5)
- Salmonella gallinarum (strain 287/91 / NCTC 13346): panC (B5RHC0)
- Salmonella heidelberg (strain SL476): panC (B4TK04)
- Salmonella newport (strain SL254): panC (B4SUA7)
- Salmonella paratyphi A (strain AKU_12601): panC (B5BL64)
- Salmonella paratyphi A (strain ATCC 9150 / SARB42): panC (Q5PDB8)
- Salmonella paratyphi B (strain ATCC BAA-1250 / SPB7): panC (A9MZT0)
- Salmonella paratyphi C (strain RKS4594): panC (C0Q5P3)
- Salmonella schwarzengrund (strain CVM19633): panC (B4TXN3)
- Salmonella typhi: panC (Q8Z9D3)
- Salmonella typhimurium (strain LT2 / SGSC1412 / ATCC 700720): panC (Q8ZRR1)
- Schizosaccharomyces pombe (strain 972 / ATCC 24843) (Fission yeast): pan6 (Q09673)
- Serratia proteamaculans (strain 568): panC (A8GIZ7)
- Shewanella amazonensis (strain ATCC BAA-1098 / SB2B): panC (A1S3M6)
- Shewanella baltica (strain OS155 / ATCC BAA-1091): panC (A3D8A9)
- Shewanella baltica (strain OS185): panC (A6WJK9)
- Shewanella baltica (strain OS195): panC (A9L2H4)
- Shewanella baltica (strain OS223): panC (B8EDX3)
- Shewanella denitrificans (strain OS217 / ATCC BAA-1090 / DSM 15013): panC (Q12JC5)
- Shewanella frigidimarina (strain NCIMB 400): panC (Q07XZ7)
- Shewanella halifaxensis (strain HAW-EB4): panC (B0TTI1)
- Shewanella loihica (strain ATCC BAA-1088 / PV-4): panC (A3QHQ2)
- Shewanella oneidensis (strain ATCC 700550 / JCM 31522 / CIP 106686 / LMG 19005 / NCIMB 14063 / MR-1): panC (Q8EIH0)
- Shewanella pealeana (strain ATCC 700345 / ANG-SQ1): panC (A8H0D3)
- Shewanella piezotolerans (strain WP3 / JCM 13877): panC (B8CTC7)
- Shewanella putrefaciens (strain CN-32 / ATCC BAA-453): panC (A4YA62)
- Shewanella sediminis (strain HAW-EB3): panC (A8G085)
- Shewanella sp. (strain ANA-3): panC (A0L0R3)
- Shewanella sp. (strain MR-4): panC (Q0HMB2)
- Shewanella sp. (strain MR-7): panC (Q0HRH5)
- Shewanella sp. (strain W3-18-1): panC (A1RG66)
- Shewanella woodyi (strain ATCC 51908 / MS32): panC (B1KEP7)
- Shigella boydii serotype 18 (strain CDC 3083-94 / BS512): panC (B2U2Y0)
- Shigella boydii serotype 4 (strain Sb227): panC (Q326A4)
- Shigella dysenteriae serotype 1 (strain Sd197): panC (Q32JW8)
- Shigella flexneri: panC (Q83SM0)
- Shigella flexneri serotype 5b (strain 8401): panC (Q0T868)
- Shigella sonnei (strain Ss046): panC (Q3Z5M7)
- Shouchella clausii (strain KSM-K16) (Alkalihalobacillus clausii): panC (Q5WGA4)
- Sinorhizobium fredii (strain NBRC 101917 / NGR234): panC (C3MEL7)
- Sinorhizobium medicae (strain WSM419) (Ensifer medicae): panC (A6UB63)
- Sodalis glossinidius (strain morsitans): panC (Q2NVR3)
- Solidesulfovibrio magneticus (strain ATCC 700980 / DSM 13731 / RS-1) (Desulfovibrio magneticus): panC (C4XPZ7)
- Sorangium cellulosum (strain So ce56) (Polyangium cellulosum (strain So ce56)): panC (A9ETA6)
- Sphingopyxis alaskensis (strain DSM 13593 / LMG 18877 / RB2256) (Sphingomonas alaskensis): panC (Q1GNR4)
- Staphylococcus aureus (strain COL): panC (Q5HCV4)
- Staphylococcus aureus (strain JH1): panC (A6U4X8)
- Staphylococcus aureus (strain JH9): panC (A5IW23)
- Staphylococcus aureus (strain MRSA252): panC (Q6GDK5)
- Staphylococcus aureus (strain MSSA476): panC (Q6G678)
- Staphylococcus aureus (strain MW2): panC (Q8NUN2)
- Staphylococcus aureus (strain Mu3 / ATCC 700698): panC (A7X6X6)
- Staphylococcus aureus (strain Mu50 / ATCC 700699): panC (P65658)
- Staphylococcus aureus (strain N315): panC (P65659)
- Staphylococcus aureus (strain NCTC 8325 / PS 47): panC (Q2FV22)
- Staphylococcus aureus (strain Newman): panC (A6QK85)
- Staphylococcus aureus (strain USA300 / TCH1516): panC (A8Z3J8)
- Staphylococcus aureus (strain USA300): panC (Q2FDR1)
- Staphylococcus aureus (strain bovine RF122 / ET3-1): panC (Q2YWG0)
- Staphylococcus carnosus (strain TM300): panC (B9DKF5)
- Staphylococcus epidermidis (strain ATCC 12228 / FDA PCI 1200): panC (Q8CR21)
- Staphylococcus epidermidis (strain ATCC 35984 / DSM 28319 / BCRC 17069 / CCUG 31568 / BM 3577 / RP62A): panC (Q5HL36)
- Staphylococcus haemolyticus (strain JCSC1435): panC (Q4LA34)
- Staphylococcus saprophyticus subsp. saprophyticus (strain ATCC 15305 / DSM 20229 / NCIMB 8711 / NCTC 7292 / S-41): panC (Q4A0T9)
- Stenotrophomonas maltophilia (strain K279a): panC (B2FL68)
- Stenotrophomonas maltophilia (strain R551-3): panC (B4SRY4)
- Streptomyces avermitilis (strain ATCC 31267 / DSM 46492 / JCM 5070 / NBRC 14893 / NCIMB 12804 / NRRL 8165 / MA-4680): panC (Q82EC8)
- Streptomyces coelicolor (strain ATCC BAA-471 / A3(2) / M145): panC (Q9X844)
- Stutzerimonas stutzeri (strain A1501) (Pseudomonas stutzeri): panC (A4VPM7)
- Sulfurihydrogenibium sp. (strain YO3AOP1): panC (B2V652)
- Sulfurimonas denitrificans (strain ATCC 33889 / DSM 1251) (Thiomicrospira denitrificans (strain ATCC 33889 / DSM 1251)): panC (Q30TN9)
- Sulfurovum sp. (strain NBC37-1): panC (A6Q719)
- Synechococcus elongatus (strain ATCC 33912 / PCC 7942 / FACHB-805) (Anacystis nidulans R2): panC/cmk (Q31P38)
- Synechococcus sp. (strain ATCC 27144 / PCC 6301 / SAUG 1402/1) (Anacystis nidulans): panC/cmk (Q5N530)
- Synechococcus sp. (strain CC9311): panC/cmk (Q0ICW2)
- Synechococcus sp. (strain CC9605): panC/cmk (Q3AMJ0)
- Synechococcus sp. (strain CC9902): panC/cmk (Q3AUV1)
- Synechococcus sp. (strain JA-2-3B'a(2-13)) (Cyanobacteria bacterium Yellowstone B-Prime): panC/cmk (Q2JJ30)
- Synechococcus sp. (strain JA-3-3Ab) (Cyanobacteria bacterium Yellowstone A-Prime): panC/cmk (Q2JRH9)
- Synechococcus sp. (strain RCC307): panC/cmk (A5GVR3)
- Synechococcus sp. (strain WH7803): panC/cmk (A5GIY5)
- Synechocystis sp. (strain ATCC 27184 / PCC 6803 / Kazusa): panC/cmk (Q55074)
- Syntrophobacter fumaroxidans (strain DSM 10017 / MPOB): panC (A0LF67)
- Syntrophomonas wolfei subsp. wolfei (strain DSM 2245B / Goettingen): panC (Q0B0P5)
- Syntrophotalea carbinolica (strain DSM 2380 / NBRC 103641 / GraBd1) (Pelobacter carbinolicus): panC (Q3A3I7)
- Syntrophus aciditrophicus (strain SB): panC (Q2LSQ5)
- Teredinibacter turnerae (strain ATCC 39867 / T7901): panC (C5BN51)
- Thermoanaerobacter pseudethanolicus (strain ATCC 33223 / 39E) (Clostridium thermohydrosulfuricum): panC (B0KC91)
- Thermoanaerobacter sp. (strain X514): panC (B0K364)
- Thermobifida fusca (strain YX): panC (Q47KV5)
- Thermodesulfovibrio yellowstonii (strain ATCC 51303 / DSM 11347 / YP87): panC (B5YJ91)
- Thermosipho africanus (strain TCF52B): panC (B7IE21)
- Thermosipho melanesiensis (strain DSM 12029 / CIP 104789 / BI429): panC (A6LNF3)
- Thermosynechococcus vestitus (strain NIES-2133 / IAM M-273 / BP-1): panC/cmk (Q8DG73)
- Thermotoga maritima (strain ATCC 43589 / DSM 3109 / JCM 10099 / NBRC 100826 / MSB8): panC (Q9X0G6)
- Thermotoga neapolitana: panC (O86953)
- Thermotoga petrophila (strain ATCC BAA-488 / DSM 13995 / JCM 10881 / RKU-1): panC (A5IN99)
- Thermotoga sp. (strain RQ2): panC (B1L843)
- Thermus thermophilus (strain ATCC 27634 / DSM 579 / HB8): panC (Q5SHF5)
- Thermus thermophilus (strain ATCC BAA-163 / DSM 7039 / HB27): panC (Q72HS0)
- Thioalkalivibrio sulfidiphilus (strain HL-EbGR7): panC (B8GNA8)
- Thiobacillus denitrificans (strain ATCC 25259 / T1): panC (Q3SH82)
- Tolumonas auensis (strain DSM 9187 / NBRC 110442 / TA 4): panC (C4L930)
- Trichlorobacter lovleyi (strain ATCC BAA-1151 / DSM 17278 / SZ) (Geobacter lovleyi): panC (B3E5L0)
- Trichodesmium erythraeum (strain IMS101): panC/cmk (Q110U9)
- Trichormus variabilis (strain ATCC 29413 / PCC 7937) (Anabaena variabilis): panC/cmk (Q3MEJ8)
- Tropheryma whipplei (strain TW08/27) (Whipple's bacillus): panC (Q83ID9)
- Tropheryma whipplei (strain Twist) (Whipple's bacillus): panC (Q83H08)
- Variovorax paradoxus (strain S110): panC (C5CWV0)
- Verminephrobacter eiseniae (strain EF01-2): panC (A1WDW5)
- Vesicomyosocius okutanii subsp. Calyptogena okutanii (strain HA): panC (A5CX21)
- Vibrio atlanticus (strain LGP32) (Vibrio splendidus (strain Mel32)): panC (B7VK04)
- Vibrio campbellii (strain ATCC BAA-1116): panC (A7MYX3)
- Vibrio cholerae serotype O1 (strain ATCC 39315 / El Tor Inaba N16961): panC (Q9KUD1)
- Vibrio cholerae serotype O1 (strain ATCC 39541 / Classical Ogawa 395 / O395): panC (A5F974)
- Vibrio cholerae serotype O1 (strain M66-2): panC (C3LS81)
- Vibrio parahaemolyticus serotype O3:K6 (strain RIMD 2210633): panC (Q87LV1)
- Vibrio vulnificus (strain CMCP6): panC (Q8DC12)
- Vibrio vulnificus (strain YJ016): panC (Q7MHV3)
- Wigglesworthia glossinidia brevipalpis: panC (Q8D2A6)
- Wolinella succinogenes (strain ATCC 29543 / DSM 1740 / CCUG 13145 / JCM 31913 / LMG 7466 / NCTC 11488 / FDC 602W) (Vibrio succinogenes): panC (Q7MAP3)
- Xanthomonas campestris pv. campestris (strain 8004): panC (Q4UTV6)
- Xanthomonas campestris pv. campestris (strain ATCC 33913 / DSM 3586 / NCPPB 528 / LMG 568 / P 25): panC (Q8P9S9)
- Xanthomonas campestris pv. campestris (strain B100): panC (B0RTU0)
- Xanthomonas citri pv. citri (strain 306): panC (Q8PLL0)
- Xanthomonas euvesicatoria pv. vesicatoria (strain 85-10) (Xanthomonas campestris pv. vesicatoria): panC (Q3BUL5)
- Xanthomonas oryzae pv. oryzae (strain KACC10331 / KXO85): panC (Q5H0A4)
- Xanthomonas oryzae pv. oryzae (strain MAFF 311018): panC (Q2P378)
- Xanthomonas oryzae pv. oryzae (strain PXO99A): panC (B2SJL9)
- Xylella fastidiosa (strain 9a5c): panC (Q9PGR8)
- Xylella fastidiosa (strain M12): panC (B0U1Q3)
- Xylella fastidiosa (strain M23): panC (B2I721)
- Xylella fastidiosa (strain Temecula1 / ATCC 700964): panC (Q87EV9)
- Yersinia enterocolitica serotype O:8 / biotype 1B (strain NCTC 13174 / 8081): panC (A1JJN7)
- Yersinia pestis: panC (Q8ZBK7)
- Yersinia pestis (strain Pestoides F): panC (A4TPV4)
- Yersinia pestis bv. Antiqua (strain Angola): panC (A9R1G3)
- Yersinia pestis bv. Antiqua (strain Antiqua): panC (Q1C3V7)
- Yersinia pestis bv. Antiqua (strain Nepal516): panC (Q1CLW1)
- Yersinia pseudotuberculosis serotype I (strain IP32953): panC (Q66EG4)
- Yersinia pseudotuberculosis serotype IB (strain PB1/+): panC (B2K533)
- Yersinia pseudotuberculosis serotype O:1b (strain IP 31758): panC (A7FM23)
- Yersinia pseudotuberculosis serotype O:3 (strain YPIII): panC (B1JK36)
- Zymomonas mobilis subsp. mobilis (strain ATCC 31821 / ZM4 / CP4): panC (Q5NL15)
